A mathematical model

Component R
  values: R = 0.00077 picomolar
  d(R)/dtime = DR * pi_C - DB / pi_C * R + f
  f = {0.0001 if time > 20 and time <= 80; otherwise 0}
Component B
  values: B = 0.00073 picomolar
  d(B)/dtime = DB / pi_C * R - kB * B
Component C
  values: C = 0.00091 picomolar
  d(C)/dtime = DC * pi_L - DA * pi_C * C
Component pi_L
  values: k1 = 0.01 second order rate constant, k2 = 10 first order rate constant, k3 = 0.00058 second order rate constant, k4 = 0.017 first order rate constant, K = 10 picomolar, ko = 0.35 first order rate constant, Io = 0 flux, IL = 0 flux, rL = 1000 flux, KOP = 200000 picomole day picomole cells, KLP = 3e+06 picomole picomole cells
  pi_L = k3 / k4 * KLP * pi_P * B / (1 + k3 * K / k4 + k1 / (k2 * ko) * (KOP / pi_P * R + Io)) * (1 + IL / rL)
Component model_parameters
  values: DA = 0.7 first order rate constant, DC = 0.0021 flux, DR = 0.0007 flux, kB = 0.189 first order rate constant, f0 = 0.05, dB = 0.7 first order rate constant, IP = 0 flux, kP = 86 first order rate constant, C_s = 0.005 picomolar, SP = 250 flux, k5 = 0.02 second order rate constant, k6 = 3 first order rate constant
  DB = f0 * dB
  pi_C = (C + f0 * C_s) / (C + C_s)
  pi_P = (P + P_0) / (P + P_s)
  P = IP / kP
  P_0 = SP / kP
  P_s = k6 / k5

This is Modeling the interactions between osteoblast and osteoclast activities in bone remodeling (CellML model).

Publication: PMID 15234198

Please note that the CellML model presented here (variant 0) represents an extension of the core model (version 1) such that responding osteoblasts are being added at a constant rate from day 20 to day 80.
Bone is a dynamic, living tissue whose structure and shape are continually adjusting to provide a structural framework. In addition to its supporting function, bone also represents the principal site of hematopoiesis. Bone comprises a unique composite of living cells embedded within a three dimensional, mineralised, honeycomb like structure. Even after the skeletal growth is complete, bone remodelling continues. This complex process is carried out by two types of cells; osteoclasts and osteoblasts. Osteoclasts are responsible for the resorption of mineralised bone, while osteoblasts are responsible for the synthesis of bone matrix. The interaction between osteoblasts and osteoclasts is known as coupling, and it is essential for maintaining a balance between the rates of bone loss and gain. Metabolic bone diseases occur when a biochemical or cellular link in this regulated network is disrupted. One such disease is osteoporosis, characterised by rapid bone loss together with the spontaneous fracturing of the remaining bone.
In the paper described here, Lemaine et al. present a mathematical model of the interactions which occur between osteoblasts and osteoclasts in the process of bone remodelling. Using this model the authors were able to simulate skeletal disease by inserting dysfunctional connections in the coupling network to explore different disease hypotheses.
The complete original paper reference is cited below:
Modeling the interactions between osteoblast and osteoclast activities in bone remodeling, Vincent Lemaire, Frank L. Tobin, Larry D. Greller, Carolyn R. Cho, and Larry J. Suva, 2004,Journal of Theoretical Biology, 229, 293-309. PubMed ID: 15234198